Organism: Aquifex aeolicus (strain VF5)

Member: Phosphate acyltransferase, gene plsX (aq_1101), UniProt O67186, EC 2.3.1.274
  a fatty acyl-[ACP] + phosphate = an acyl phosphate + holo-[ACP] [RHEA:42292]
  Location: Cytoplasm
  Evidence for the pathway: by sequence model
Member: Glycerol-3-phosphate acyltransferase, gene plsY (aq_676), UniProt O66905, EC 2.3.1.275
  an acyl phosphate + sn-glycerol 3-phosphate = a 1-acyl-sn-glycero-3-phosphate + phosphate [RHEA:34075]
  Location: Cell inner membrane; Multi-pass membrane protein
  Function: Catalyzes the transfer of an acyl group from acyl-phosphate (acyl-PO(4)) to glycerol-3-phosphate (G3P) to form lysophosphatidic acid (LPA). This enzyme utilizes acyl-phosphate as fatty acyl donor, but not acyl-CoA or acyl-ACP.
  Evidence for the pathway: by sequence model

Pathway: phospholipid metabolism (lipid metabolism) in Aquifex aeolicus (strain VF5).
